Organism: Salmonella paratyphi A (strain ATCC 9150 / SARB42)

Member: Fructose-1,6-bisphosphatase class 1, gene fbp (SPA4235), UniProt Q5PJ74, EC 3.1.3.11
  beta-D-fructose 1,6-bisphosphate + H2O = beta-D-fructose 6-phosphate + phosphate [RHEA:11064]
  Cofactors: Mg(2+)
  Location: Cytoplasm
  Evidence for the pathway: by sequence model
Member: Phosphoenolpyruvate carboxykinase (ATP), gene pckA (SPA3365), UniProt Q5PLX8, EC 4.1.1.49
  oxaloacetate + ATP = phosphoenolpyruvate + ADP + CO2 [RHEA:18617]
  Cofactors: Mn(2+)
  Location: Cytoplasm
  Function: Involved in the gluconeogenesis. Catalyzes the conversion of oxaloacetate (OAA) to phosphoenolpyruvate (PEP) through direct phosphoryl transfer between the nucleoside triphosphate and OAA.
  Evidence for the pathway: by sequence model
Member: Glucose-6-phosphate isomerase, gene pgi (SPA4038), UniProt Q5PL07, EC 5.3.1.9
  alpha-D-glucose 6-phosphate = beta-D-fructose 6-phosphate [RHEA:11816]
  Location: Cytoplasm
  Function: Catalyzes the reversible isomerization of glucose-6-phosphate to fructose-6-phosphate.
  Evidence for the pathway: by sequence model
Member: Triosephosphate isomerase, gene tpiA (SPA3924), UniProt Q5PJE0, EC 5.3.1.1
  D-glyceraldehyde 3-phosphate = dihydroxyacetone phosphate [RHEA:18585]
  Location: Cytoplasm
  Evidence for the pathway: by sequence model

Pathway: gluconeogenesis (carbohydrate biosynthesis) in Salmonella paratyphi A (strain ATCC 9150 / SARB42).
